Predicted human protein complexes, hu.MAP 2.0, confidence level 5 of 5 (1 is the highest)

Complex 03376: N4BP2L2, PIK3AP1, WNT7B, WNT7A, WNT4, WLS
Complex 03394: NUP210L, ARHGAP1, GOLPH3, GMPPA, NLRP3, NUTF2, RCC1L, CHMP3
Complex 03395: DNAJC6, IL1RL2, GNAT1
Complex 03396: HDDC2, PSPH, DTD1
Complex 03397: DAZAP1, RBM12, KHSRP, AACS
Complex 03401: SPTBN4, HOMER2, HOMER1, HOMER3, ANTXR2, IFT57, EHBP1, TRAF5, SPAG5, PATJ
Complex 03403: SLC25A51, C1GALT1, TMEM67, CD27
Complex 03406: TCP11L2, TUBA1B, TUBA3E
Complex 03411: ERCC4, NUP43, XPA
Complex 03413: CSGALNACT1, SLC30A1, NDST1, CD83
Complex 03416: SINHCAF, SAP30L, ARID4A, ARID4B, BAHCC1, BRMS1L, SAP130, SAP30, SIN3A, BRMS1, SUDS3, TERT, CTSK, ING2, ING1
Complex 03418: C20orf203, SLC25A11, PHACTR2, HSD17B3, RNASE3, IL1RL2, POTEI
Complex 03419: ARHGAP5, ZWILCH, ATP2A3, PACS1, IQCF1
Complex 03422: PLPPR1, PLPPR3, PLPP3, PLPP2
Complex 03426: SLC25A1, SCD
Complex 03429: TPI1, ECE1
Complex 03431: ARF1, ARF5
Complex 03432: B4GALNT4, DNAJC12, ANTXR1, INSL5, TPH1
Complex 03434: MAPK8IP2, MAPK8IP1
Complex 03439: TSPYL2, TSPYL6
Complex 03446: S100A3, OR51E2, COASY, VSIG8, APIP
Complex 03451: ZNF787, HASPIN, KIF21A, ZBTB7B, PWWP2B, PATZ1, SOX18, AGAP1, SATB1, KANK1, P4HA3, KMT2B, SLBP, NF1
Complex 03456: ZNF286A, DNPEP, CRIP1, ATOX1
Complex 03462: THAP11, CREB3, DPY30, THAP2, HCFC1, PDGFC
Complex 03463: TP53RK, LAGE3, TPRKB, OSGEP, HYKK, GON7
Complex 03465: KCTD20, BTBD10, BUB1B, BUB3, BUB1
Complex 03473: UBE2G1, UBE2V2, TP53I3, PPP5C, CBR3, CBR1, CBL
Complex 03478: HGSNAT, ASIC4
Complex 03480: ZDBF2, SENP6
Complex 03482: FAM50A, ERC2
Complex 03485: SELENOS, RNF169, ERGIC1, KLHDC2, PTOV1, FAIM
Complex 03490: SLC44A2, FAM110B, CSNK1D, CSNK1E, ZNF618, PER2, RP2
Complex 03499: ABRAXAS1, ABRAXAS2, PYROXD2, BABAM2, BABAM1, BRCC3, UIMC1, UBA2
Complex 03500: KIR3DS1, KIR3DL1, LCN2
Complex 03503: ANXA5, OR1M1
Complex 03506: GADD45A, RAD51D, RAD51B, FBXO33, ARL4C, XRCC2, RGS12
Complex 03507: DNAAF10, TIPARP, PIH1D1, PFDN2, RPAP3, PDRG1, URI1, UXT
Complex 03512: ARHGAP21, ARHGAP23, SAPCD1
Complex 03514: TSNAXIP1, CCDC186, YES1
Complex 03515: TMEM168, FAM174A, SELENON, SELENOT, B3GALT6, MOSPD2, MTARC2, HIGD2A, LETMD1, RDH12, QPCTL, PXMP2, PEX19, NAT14, MGAT2, PEX16, EXOG, MUL1, EXD2, GLCE